UTP and CTP de novo biosynthesis
Source: HumanCyc, through Pathway Commons. Organism: Homo sapiens.
Pathway Commons derived these pairs by rule from the database's reactions. Any PMIDs belong to those reactions, and may not test the pair.

Network:
CMPK1 catalyses a step that precedes the step catalysed by NME1, NME2 [PMID 3026468, 7050910, 9924799, 10462544, 11912132]; NME2P1, NME5, NME7 [PMID 11912132]; NME3, NME6 [PMID 10462544, 11912132]; NME4 [PMID 9098850, 9099850, 11912132].
CMPK2 catalyses a step that precedes the step catalysed by NME1, NME2 [PMID 9924799]; NME2P1, NME3, NME5, NME6, NME7; NME4 [PMID 9098850, 9099850].
Each of NME1, NME2 catalyses a step that precedes the step catalysed by CTPS1 [PMID 9924799, 16179339]; CTPS2 [PMID 9924799, 10899599, 16179339].
Each of NME2P1, NME3, NME5, NME6, NME7 catalyses a step that precedes the step catalysed by CTPS1 [PMID 16179339]; CTPS2 [PMID 10899599, 16179339].
NME4 catalyses a step that precedes the step catalysed by CTPS1 [PMID 9098850, 16179339]; CTPS2 [PMID 9098850, 10899599, 16179339].
Each of UTP(4-), L-glutamine zwitterion is consumed under control of CTPS1, CTPS2 [PMID 10899599, 16179339, 16820675].
uridine 5'-monophosphate(2-) is consumed under control of CMPK1 [PMID 10462544, 11912132]; CMPK2.
UDP(3-) is consumed under control of NME1, NME2 [PMID 1851158, 9488696, 9924799, 11277919, 12972261, 13211603]; NME2P1, NME3, NME5, NME6, NME7; NME4 [PMID 9098850, 9099850, 9488696, 10799505, 18635542].
UTP(4-) is used to produce CTP(4-), L-glutamate(1-) [PMID 10899599, 16179339, 16820675].
uridine 5'-monophosphate(2-) is used to produce UDP(3-) [PMID 40615, 10462544, 11912132, 17999954].
UDP(3-) is used to produce UTP(4-) [PMID 1009117, 1851158, 7154942, 9099850, 9342341, 9488696 and 10 more].
L-glutamine zwitterion is used to produce L-glutamate(1-) [PMID 762062, 1460020, 2564390, 3214421, 4348202, 4684686 and 16 more]; CTP(4-) [PMID 10899599, 16179339, 16820675].
CMPK1 controls production of UDP(3-) [PMID 10462544, 11912132].
CMPK2 controls production of UDP(3-).
Each of CTPS1, CTPS2 controls production of CTP(4-), L-glutamate(1-) [PMID 10899599, 16179339, 16820675].
Each of NME1, NME2 controls production of UTP(4-) [PMID 1851158, 9488696, 9924799, 11277919, 12972261, 13211603].
Each of NME2P1, NME3, NME5, NME6, NME7 controls production of UTP(4-).
NME4 controls production of UTP(4-) [PMID 9098850, 9099850, 9488696, 10799505, 18635542].
UTP(4-) reacts with L-glutamine zwitterion [PMID 10899599, 16179339, 16820675].
Found in complexes with one another: NME1, NME2.

Genes (12): CMPK1, CMPK2, CTPS1, CTPS2, NME1, NME2, NME2P1, NME3, NME4, NME5, NME6, NME7
Small molecules (6): CTP(4-); L-glutamate(1-); L-glutamine zwitterion; UDP(3-); UTP(4-); uridine 5'-monophosphate(2-)